Muscarinic acetylcholine receptor M1 (gene CHRM1, UniProt P11229, HMDBP10809, locus 11q13)

Organism: Homo sapiens
Location: Cell membrane; Multi-pass membrane protein; Multi-pass membrane protein; Cell junction; synapse; postsynaptic cell membrane
General function: Involved in G-protein coupled receptor protein signaling pathway
Specific function: The muscarinic acetylcholine receptor mediates various cellular responses, including inhibition of adenylate cyclase, breakdown of phosphoinositides and modulation of potassium channels through the action of G proteins. Primary transducing effect is Pi turnover
Domains: 7tm_1 (PF00001)

Associated metabolites
Olanzapine; Doxylamine; Scopolamine; Cevimeline (PMID 17139284, 17016423, 8624083); Succinylcholine (PMID 17139284, 17016423, 10437710); Trospium (PMID 17139284, 17016423); Oxyphenonium (PMID 17139284, 17016423, 3580704, 11752352); Benzatropine (PMID 17016423, 17139284, 11752352); Ziprasidone (PMID 17848919); Disopyramide (PMID 10413067, 1690310); Ipratropium bromide (PMID 15987237); Metixene (PMID 17139284, 17016423); Buclizine (PMID 17139284, 17016423); Trihexyphenidyl (PMID 17139284, 17016423, 18685832, 2432979, 17631384, 1994002, 3208836, 11752352); Oxyphencyclimine (PMID 17139284, 17016423, 1426023, 3247303); Procyclidine (PMID 17139284, 17016423, 2027917, 2253700, 20624420, 1426023); Ethopropazine (PMID 17016423, 2904117, 2236897, 11752352); Carbachol (PMID 15059034); Promazine 5-sulfoxide (PMID 17139284, 17016423); Hyoscyamine (PMID 17139284, 17016423, 9732369); Cyproheptadine (PMID 2625138); Methylscopolamine (PMID 17139284, 17016423, 20590642); Darifenacin (PMID 18046909, 10374898); Tridihexethyl (PMID 17139284, 17016423); Triflupromazine (PMID 17139284, 17016423, 4152054); Nortriptyline (PMID 7855217); Amoxapine (PMID 6130192, 9589848); Nicardipine (PMID 2981533); Pirenzepine (PMID 11752352, 12717096); Paroxetine (PMID 7855217); Benzquinamide (PMID 17139284, 17016423); Clidinium (PMID 17139284, 17016423, 11752352); Propiomazine (PMID 17139284, 17016423); Propantheline (PMID 17016423, 2656175, 3572714, 15337834, 16080359, 11752352); Dicyclomine (PMID 17139284, 17016423, 19533734, 11752352); Minaprine (PMID 18045214, 2586634); Tropicamide (PMID 17594079); Biperiden (PMID 17139284, 17016423, 10907719, 9798802, 10370904, 8081071, 11752352); Flupenthixol (PMID 7052344); Cocaine (PMID 15351386); Maprotiline (PMID 6297650, 7052344, 6118411); Methantheline (PMID 17139284, 17016423); Cycrimine (PMID 17139284, 17016423, 1267542, 11752352); Cyclopentolate (PMID 17139284, 17016423); Glycopyrrolate (PMID 17139284, 17016423, 8249551, 11752352); N-Dealkylated tolterodine (PMID 17139284, 17016423, 14769832); Oxybutynin (PMID 17139284, 17016423, 20590605, 17222678, 16406943); Promethazine (PMID 12476402); Pilocarpine (PMID 17139284, 17016423, 18824613); Doxepin (PMID 7855217, 19179941, 2329499, 2141000); Flavoxate (PMID 17139284, 17016423, 3247311); Desipramine (PMID 7855217, 17139284, 17016423); Diphenidol (PMID 17139284, 17016423, 1863523); Metoclopramide (PMID 17139284, 17016423, 16466463, 15835479); Aripiprazole (PMID 17848919); Chlorprothixene (PMID 7855217); Methotrimeprazine (PMID 2870716, 2899826); Tiotropium (PMID 12582447, 11281822, 10188785); Molindone (PMID 1678146); Arecoline (PMID 17139284, 17016423); Mepenzolate (PMID 7623487, 2791613, 7122991); Fesoterodine (PMID 12076307)

Gene Ontology
Component: cell part; membrane; membrane part; intrinsic to membrane; integral to membrane
Function: molecular transducer activity; muscarinic acetylcholine receptor activity; g-protein coupled acetylcholine receptor activity; g-protein coupled amine receptor activity; g-protein coupled receptor activity; transmembrane receptor activity; receptor activity; signal transducer activity
Process: g-protein coupled receptor protein signaling pathway; cell surface receptor linked signaling pathway; signaling pathway; signaling

References
PMID 15489334, PMID 15086532, PMID 3443095, PMID 3697105, PMID 2336407, PMID 1445347